Pathway figure: Biological Roles and Clinical Significance of Exosome-Derived Noncoding RNAs in Bladder Cancer
Paper: Biological Roles and Clinical Significance of Exosome-Derived Noncoding RNAs in Bladder Cancer. Yonghua Tong, et al. Front Oncol. 2021;11:704703. PMC8530185, F1

Caption: Biogenesis and release of exosomes (extracellular vesicles). The formation of exosomes is multistep, and the uptake of exosomes by recipient cells is also multimodal. Early sorting endosomes derived from bud formation at the plasma membrane maturate to multivesicular bodies (MVB) after the cargo sorting and exchange via an endosome-sorting complexes (ESCRT)-independent or ESCRT-dependent pathway. MVBs eventually directly fuse with lysosome and degradation or are transported to the plasma membrane for release. After secretion, recipient cells take up exosomes through fusion with the plasma membrane, receptor-mediated pathway, or endocytosis. ALIX, apoptosis-linked gene 2-interacting protein X; ILVs, intraluminal vesicles.
